Chlordecone
Gallus gallus, Comparative Toxicogenomics Database, MeSH D007631

Chlordecone binds to protein:
- ESR1 (PMID 11162928)

Chlordecone results in increased expression of:
- LTF (PMID 78523)

Interactions in context:
- Chlordecone results in increased stability of and results in increased expression of APOV1 mRNA (PMID 9260869)
- Chlordecone binds to and results in increased activity of ESR1 protein (PMID 33049310)
- Tamoxifen inhibits the reaction [Chlordecone results in increased expression of LTF] (PMID 78523)
